Proposed biosynthetic pathway of UCS1025A based on biochemical and genetic evidences present in this work
Genome Mining and Assembly-Line Biosynthesis of the UCS1025A Pyrrolizidinone Family of Fungal Alkaloids. Li Li, et al. J Am Chem Soc. ;140(6):2067-2071. PMC5817883, F4
